Causal activity model. Organism: Mus musculus.

1. activity of Slco1b2 [mutant phenotype: PMID 18296417]
   is causally upstream of or within step 2 (import into cell) [mutant phenotype: PMID 18296417]

2. import into cell
   occurs in: hepatocyte [PMID 18296417]
   Phalloidin and Microcystin-LR

3. activity of Slco1b2 [mutant phenotype: PMID 18296417]
   is causally upstream of or within step 4 (peptide transport) [mutant phenotype: PMID 18296417]

4. peptide transport
   occurs in: hepatocyte [PMID 18296417]
   Phalloidin

5. activity of Slco1b2 [mutant phenotype: PMID 18296417]
   is causally upstream of or within step 6 (response to toxic substance) [mutant phenotype: PMID 18296417]

6. response to toxic substance
   occurs in: hepatocyte [PMID 18296417]
   Phalloidin and Microcystin-LR α-amanitin

7. activity of Slco1b2 [mutant phenotype: PMID 18296417]
   is causally upstream of or within step 8 (microcystin transport) [mutant phenotype: PMID 18296417]

8. microcystin transport
   occurs in: hepatocyte [PMID 18296417]
   Microcystin-LR

9. activity of Slco1b2 [mutant phenotype: PMID 18296417]
   is causally upstream of or within step 10 (pigment metabolic process) [mutant phenotype: PMID 18296417]

10. pigment metabolic process
   bilirubin

11. activity of Slco1b2 [mutant phenotype: PMID 18296417]
   is causally upstream of or within bilirubin conjugation [mutant phenotype: PMID 18296417]

12. activity of Slco1b2 [mutant phenotype: PMID 18296417]
   is causally upstream of or within step 13 (response to estrogen) [mutant phenotype: PMID 18296417]

13. response to estrogen
   estradiol-17β-D-glucuronide

14. activity of Slco1b2 [mutant phenotype: PMID 18296417]
   is causally upstream of or within step 15 (response to peptide) [mutant phenotype: PMID 18296417]

15. response to peptide
   Phalloidin α-amanitin

16. activity of Slco1b2 [mutant phenotype: PMID 18296417]
   is causally upstream of or within step 17 (cellular process) [mutant phenotype: PMID 18296417]

17. cellular process
   occurs in: hepatocyte [PMID 18296417]

18. activity of Slco1b2 [mutant phenotype: PMID 18296417]
   is causally upstream of or within step 19 (gene expression) [mutant phenotype: PMID 18296417]

19. gene expression
   occurs in: hepatocyte [PMID 18296417]

Gene products: Slco1b2

Model: Slco1b2 mouse PMID:18296417